Farnesyl diphosphate biosynthesis in Geoglobus acetivorans

Class: Isoprenoid biosynthesis

Sub-pathway: farnesyl diphosphate from geranyl diphosphate and isopentenyl diphosphate
Step 1 of 1: Geranylgeranyl pyrophosphate synthase, gene GACE_1337, UniProt A0A0A7GEY4, EC 2.5.1.-, 2.5.1.1, 2.5.1.29, 2.5.1.10
  isopentenyl diphosphate + dimethylallyl diphosphate = (2E)-geranyl diphosphate + diphosphate [RHEA:22408] PMID:30062607
  isopentenyl diphosphate + (2E)-geranyl diphosphate = (2E,6E)-farnesyl diphosphate + diphosphate [RHEA:19361] PMID:30062607
  isopentenyl diphosphate + (2E,6E)-farnesyl diphosphate = (2E,6E,10E)-geranylgeranyl diphosphate + diphosphate [RHEA:17653] PMID:30062607
  Cofactors: Mg(2+)
  Function: Catalyzes the addition of 3 molecules of isopentenyl diphosphate (IPP) onto dimethylallyl diphosphate (DMAPP) to form geranylgeranyl pyrophosphate (GGPP). Catalyzes the synthesis of geranylgeranyl pyrophosphate as a major product and of farnesyl pyrophosphate in smaller amounts.
  Evidence for the pathway: curator inference
